Organism: Escherichia coli K-12 MG1655
Source: CoryneRegNet 7

Repressed targets (5):
Operon starting at b0775
  - bioB (b0775), biotin synthase: site GACTTGTAAACCTAAATCTTTTCAATTTGGTTTACAAGTC, experimental (RegulonDB)
  - bioD (b0778), dethiobiotin synthetase: experimental (RegulonDB)
  - bioF (b0776), 8-amino-7-oxononanoate synthase: experimental (RegulonDB)
  - bioC (b0777), malonyl-acyl carrier protein methyltransferase: experimental (RegulonDB)
- bioA (b0774), adenosylmethionine-8-amino-7-oxononanoate aminotransferase: site GACTTGTAAACCAAATTGAAAAGATTTAGGTTTACAAGTC, experimental (RegulonDB)

Regulon: birA regulon
Regulator gene: b3973, DNA-binding transcriptional repressor/biotin-
